ACVR1B (activin A receptor, type IB)
Signalling relations curated in SPIKE. Organism: Homo sapiens.

- Member of: TGFbR (family)
- Upstream: DACT2 inhibits (-) ACVR1B by physical interaction. Dact2 has been implicated in TGFb signaling via binding, endocytosis, and lysosomal degradation of the Alk4/ 5 subtype of TGFb receptor proteins [Su 2007, PMID 17197390] [Kivimae 2011, PMID 21718540]
- Upstream: mir-24 inhibits (-) ACVR1B [Wang 2007, PMID 17906079]
- Interacts with: TGFBRAP1 (IP) [PMID 16189514]; SMAD4 (IP) [PMID 16189514]; INHBA (IP) [PMID 16189514]; ACVR1 (IP) [PMID 16189514]; SNX1 (IP) [PMID 16189514]